CSNK1E
Organism: Homo sapiens

Complexes listed under this subunit:
CSNK1E x2 [PDB; PDB:4hni, PDB:4hok]